Caption: The fatty acid synthesis (FAS, a) and polyketide synthase (PKS, b) pathways for DHA biosynthesis. Shaded boxes show the putative genes detected from Aurantiochytrium sp. PKU#SW7 transcriptome; White boxes indicate genes not detected in the present study. Two candidate genes predicted to encode enzymes catalyzing fatty acid elongation (denoted as PH, a) in FAS pathway or functioning as dehydrase/isomerase (denoted as DH, b) in PKS pathway, were selected for functional analysis. ACC: Acetyl-CoA carboxylase; ACP: Acyl carrier protein; MT: Malonyl transferase; KS: Ketoacyl synthase; KR: Keto reductase; D/I: Dehydrase/isomerase; ER: Enoyl reductase.
Paper: Transcriptomic Profiling and Gene Disruption Revealed that Two Genes Related to PUFAs/DHA Biosynthesis May be Essential for Cell Growth of Aurantiochytrium sp. Yuanmei Liang, et al. Mar Drugs. 2018 Sep;16(9):310. PMC6164183, F4
Pathway figure: The fatty acid synthesis (FAS, a) and polyketide synthase (PKS, b) pathways for DHA biosynthesis
